Reaction: H2O + RRApTVA <-> Phosphate + RRATVA (SABIO-RK)

Homo sapiens: phosphoprotein phosphatase (EC 3.1.3.16), PHLPP2 (Q6ZVD8). Source: Biochemical characterization of the phosphatase domain of the tumor suppressor PH domain leucine-rich repeat protein phosphatase (PMID 24892992).
  H2O + RRApTVA => RRATVA + Phosphate; rate law Michaelis-Menten; recombinant; pH 7.5, 25 °C; kcat/Km(RRApTVA) 1.8e+04 ± 5000 M^-1 s^-1, Km(RRApTVA) 6.3e-05 ± 3e-06 M, kcat 1.1 ± 0.3 s^-1
  H2O + RRApTVA => RRATVA + Phosphate; rate law Michaelis-Menten; recombinant; pH 7.5, 25 °C; kcat/Km(RRApTVA) 2300 ± 700 M^-1 s^-1, Km(RRApTVA) 6.4e-05 ± 3e-06 M, kcat 0.15 ± 0.4 s^-1